Organism: Corynebacterium glutamicum ATCC 13032
Source: CoryneRegNet 7

Activated targets (6):
Operon starting at cg2406
  - qcrA1 (cg2404): experimental, PMID 21217007
  - qcrB (cg2403): experimental, PMID 21217007
  - qcrC (cg2405): experimental, PMID 21217007
  - ctaE (cg2406): experimental, PMID 21217007
- ctaD (cg2780): experimental, PMID 21217007
- hmuO (cg2445): experimental, PMID 21217007, 21217007

Repressed targets (13):
Operon starting at cg0516
  - hemL (cg0518): experimental, PMID 21217007
  - cg0519: experimental, PMID 21217007
  - ccsA (cg0522): experimental, PMID 21217007
  - hemE (cg0516): experimental, PMID 21217007
  - cg0520: experimental, PMID 21217007
  - cg0523: experimental, PMID 21217007
  - ccsB (cg0524): experimental, PMID 21217007
  - hemY (cg0517): experimental, PMID 21217007
- hemH (cg1734): experimental, PMID 21217007
Operon starting at cg0497
  - hemA (cg0497): experimental, PMID 21217007
  - hemC (cg0498): experimental, PMID 21217007
Operon starting at cg2201
  - cg2200: predicted, PMID 21217007
  - cg2201: predicted, PMID 21217007

Regulon: cgtR11 regulon
Regulator gene: cg3247
